A compound

## Properties
Formula: C21H22O7
Exact mass: 386.1366
Mol weight: 386.39

## Classification
Phytochemical compounds > Phenylpropanoids > Coumarins > Furanocoumarins

This compound is Peucenidin.
KEGG compound C09284

## Cross-references
CAS: 33044-93-8
PubChem: 11475
ChEBI: 8035
KNApSAcK: C00002492
NIKKAJI: J18.438A
